COL26A1: pathway-derived functional interactions
Reactome functional interaction network. Organism: Homo sapiens.

- COL26A1 is acted on by [catalysis] CRTAP, FURIN, P3H1, PPIB.
- COL26A1 is functionally linked, without direction, to [same complex, shared input] SERPINH1.